A lipid-related gene of Homo sapiens (LIPID MAPS Proteome Database).

EC Number: 1.1.1.62
Summary: This gene encodes a very important 17beta-hydroxysteroid dehydrogenase (17beta-HSD) that converts estrone into estradiol in ovarian tissue. This enzyme is also involved in fatty acid elongation. [provided by RefSeq, Oct 2011]
Biophysicochemical Properties: Kinetic parameters: KM=3.5 uM for estrone ;
Catalytic Activity: 17-beta-estradiol + NAD(P)(+) = estrone + NAD(P)H.
Function: Catalyzes the transformation of estrone (E1) into estradiol (E2), suggesting a central role in estrogen formation. Its strong expression in ovary and mammary gland suggest that it may constitute the major enzyme responsible for the conversion of E1 to E2 in women. Also has 3-ketoacyl-CoA reductase activity, reducing both long chain 3-ketoacyl-CoAs and long chain fatty acyl-CoAs, suggesting a role in long fatty acid elongation.
Pathway: Lipid metabolism; fatty acid biosynthesis.
Pathway: Steroid biosynthesis; estrogen biosynthesis.
Similarity: Belongs to the short-chain dehydrogenases/reductases (SDR) family. 17-beta-HSD 3 subfamily.
Subcellular Location: Endoplasmic reticulum membrane ; Multi-pass membrane protein .
Subunit: Interacts with ELOVL1 and LASS2.
Tissue Specificity: Expressed in most tissues tested. Highly expressed in the ovary and mammary. Expressed in platelets. {ECO
KEGG pathways: Steroid hormone biosynthesis
Reactome pathways: Androgen biosynthesis; Synthesis of very long-chain fatty acyl-CoAs
GO function: estradiol 17-beta-dehydrogenase activity (IEA); heparin binding (IEA)
GO process: cellular lipid metabolic process (TAS); estrogen biosynthetic process (IEA); extracellular matrix organization (IEA); fatty acid biosynthetic process (IEA); long-chain fatty-acyl-CoA biosynthetic process (TAS); positive regulation of cell-substrate adhesion (IEA); small molecule metabolic process (TAS); triglyceride biosynthetic process (TAS)
GO component: endoplasmic reticulum membrane (TAS); extracellular matrix (IEA); integral component of membrane (IEA)
Domains: Glucose/ribitol dehydrogenase; NAD(P)-binding domain; Short-chain dehydrogenase/reductase SDR; Short-chain dehydrogenase/reductase, conserved site

This is HSD17B12, hydroxysteroid (17-beta) dehydrogenase 12 (Homo sapiens).